ZDB-PUB-190127-6 fgf3 in neuromast
Organism: Danio rerio
Type: Gene Ontology causal activity model
Gene products: fgf3

Activities:
1. activity of fgf3 [mutant phenotype: PMID 30681411]
   is causally upstream of or within step 2 (cell population proliferation) [mutant phenotype: PMID 30681411]
2. cell population proliferation
   occurs in: neuromast support cell [PMID 30681411]
3. activity of fgf3 [mutant phenotype: PMID 30681411]
   is causally upstream of, negative effect (-) step 4 (Wnt signaling pathway) [mutant phenotype: PMID 30681411]
4. Wnt signaling pathway
   part of: cell population proliferation (occurs in neuromast support cell) [PMID 30681411]